A biochemical reaction

[Equation]
(3R,4R)-3-[(1S)-1-Hydroxyalkyl]-4-(hydroxymethyl)oxolan-2-one + NADP+ <=> (3R,4R)-3-Alkanoyl-4-(hydroxymethyl)oxolan-2-one + NADPH + H+

[Compounds]
* NADPH (C00005, C21H30N7O17P3)
* NADP+ (C00006, C21H29N7O17P3)
* H+ (C00080, H)
* (3R,4R)-3-[(1S)-1-Hydroxyalkyl]-4-(hydroxymethyl)oxolan-2-one (C21666, C7H11O4R)
* (3R,4R)-3-Alkanoyl-4-(hydroxymethyl)oxolan-2-one (C21668, C7H9O4R)

[Substrate-product pairs]
* (3R,4R)-3-[(1S)-1-Hydroxyalkyl]-4-(hydroxymethyl)oxolan-2-one / (3R,4R)-3-Alkanoyl-4-(hydroxymethyl)oxolan-2-one (RC01220)

The reaction described above: (3R,4R)-3-[(1S)-1-hydroxyalkyl]-4-(hydroxymethyl)oxolan-2-one:NADP+ 1'-oxidoreductase
KEGG reaction R11776

[Enzymes]
* A-factor type gamma-butyrolactone 1'-reductase (1S-forming) (EC 1.1.1.413)

[Cross-references]
* RHEA: 18944
